# Vitamin B12 transporter BtuB (btuB, Z5527, UniProt Q8X714); also called Cobalamin receptor, Outer membrane cobalamin translocator

Organism: Escherichia coli K-12 MG1655
Location: Cell outer membrane; Multi-pass membrane protein
General function: Involved in receptor activity
Specific function: Involved in the active translocation of vitamin B12 (cyanocobalamin) across the outer membrane to the periplasmic space. It derives its energy for transport by interacting with the trans-periplasmic membrane protein tonB

## Pathways
adenosylcobalamin salvage from cobinamide (PW001884)

## Gene Ontology
Component: cell part; membrane
Function: molecular transducer activity; receptor activity; signal transducer activity; transporter activity
Process: cobalamin transport; establishment of localization; transport; vitamin transport

## References
PMID 11258796, PMID 11206551